Pathway: LPS lipid A biosynthesis
Organism: Xanthomonas campestris pv. campestris (strain ATCC 33913 / DSM 3586 / NCPPB 528 / LMG 568 / P 25)

Class: Bacterial outer membrane biogenesis

Member: Bifunctional protein GlmU, gene glmU (XCC0558), UniProt Q8PCZ1, EC 2.7.7.23, 2.3.1.157
  alpha-D-glucosamine 1-phosphate + acetyl-CoA = N-acetyl-alpha-D-glucosamine 1-phosphate + CoA + H(+) [RHEA:13725]
  N-acetyl-alpha-D-glucosamine 1-phosphate + UTP + H(+) = UDP-N-acetyl-alpha-D-glucosamine + diphosphate [RHEA:13509]
  Cofactors: Mg(2+)
  Location: Cytoplasm
  Function: Catalyzes the last two sequential reactions in the de novo biosynthetic pathway for UDP-N-acetylglucosamine (UDP-GlcNAc). The C-terminal domain catalyzes the transfer of acetyl group from acetyl coenzyme A to glucosamine-1-phosphate (GlcN-1-P) to produce N-acetylglucosamine-1-phosphate (GlcNAc-1-P), which is converted into UDP-GlcNAc by the transfer of uridine 5-monophosphate (from uridine 5-triphosphate), a reaction catalyzed by the N-terminal domain.
  Evidence for the pathway: by sequence model
Member: Lipid-A-disaccharide synthase, gene lpxB (XCC1360), UniProt Q8PAW6, EC 2.4.1.182
  a lipid X + a UDP-2-N,3-O-bis[(3R)-3-hydroxyacyl]-alpha-D-glucosamine = a lipid A disaccharide + UDP + H(+) [RHEA:67828]
  Evidence for the pathway: by sequence model
Member: UDP-3-O-acylglucosamine N-acyltransferase, gene lpxD (XCC1363), UniProt Q8PAW3, EC 2.3.1.191
  a UDP-3-O-[(3R)-3-hydroxyacyl]-alpha-D-glucosamine + a (3R)-hydroxyacyl-[ACP] = a UDP-2-N,3-O-bis[(3R)-3-hydroxyacyl]-alpha-D-glucosamine + holo-[ACP] + H(+) [RHEA:53836]
  Evidence for the pathway: by sequence model
